MNXR122934: beta-glucosidase

Reaction: D-glucose + (2R)-2-hydroxy-2-methylbutanenitrile = Lotaustralin + H2O
Mass and charge balanced.
Compounds:
- D-glucose (MNXM1364061; chebi:4167), C6H12O6, charge 0, SMILES OC[C@H]1OC(O)[C@H](O)[C@@H](O)[C@@H]1O
- (2R)-2-hydroxy-2-methylbutanenitrile (MNXM726887; metacycM:CPD-12699), C5H9NO, charge 0, SMILES CC[C@](C)(O)C#N
- Lotaustralin (MNXM727347; chebi:6542), C11H19NO6, charge 0, SMILES CC[C@](C)(C#N)O[C@@H]1O[C@H](CO)[C@@H](O)[C@H](O)[C@H]1O
- H2O (WATER; mnx:WATER), H2O, charge 0, SMILES [H]O[H]
EC numbers: 3.2.1.21 (beta-glucosidase)

The same reaction in each source database:
- MetaCyc RXN-9674: lotaustralin + H2O => (2R)-2-hydroxy-2-methylbutanenitrile + D-glucopyranose
